Pathway figure: Schematic showing regulation of PAI-1 activation and its role in hepatocytes
Paper: Plasminogen Activator Inhibitor-1 and Oncogenesis in the Liver Disease. Da-eun Nam, et al. J Cell Signal. ;2(3):221-227. PMC8525887, F1
Candidate Homo sapiens genes, from OCR of the figure and alias matching: PLG, VTN, EPCAM, CCND1, NANOG, MYC

Caption: (A) Plasminogen pathway and PAI-1 regulation in normal condition. (B) Hepatic injury caused by alcohol, HCV, stress, and a high-fat diet, stimulates TGF-β synthesis leading to PAI-1 expression in hepatocytes. The increase in PAI-1 level induces AKT activation and promotes differentiation into cancer stem-like cells (CSC) with characteristics such as self-renewal, cell proliferation and cell survival. Differentiation into CSC is accompanied by increased expression of numerous oncogenes such as Cyclin D1, MYC, OCT, and Nanog, and ultimately plays a key role in the progression of HCC.
